2-nitrobenzoate degradation I

Source: MetaCyc pathway diagram

Identifier: PWY-5647

Processes:
1. 2 H+ + 2 NADPH + 2-nitrobenzoate => 2-hydroxylaminobenzoate + H2O + 2 NADP+
   catalysed by: 2-nitrobenzoate nitroreductase; NbaA (needs or is activated by FMN, Mn2+, Fe2+)
2. 2-hydroxylaminobenzoate => 3-hydroxyanthranilate
   catalysed by: NbaB
3. 3-hydroxyanthranilate + O2 => aminocarboxymuconate semialdehyde + H+
   catalysed by: NbaC (needs or is activated by Fe2+) (inhibited by Cu2+, Zn2+, Cd2+); NbaC; 3-HAO (needs or is activated by Fe2+) (inhibited by Zn2+, Cd2+, 3-hydroxybenzoate); 3-hydroxyanthranilate 3,4-dioxygenase; BNA1
4. aminocarboxymuconate semialdehyde + H+ => CO2 + (2Z,4E)-2-amino-6-oxohexa-2,4-dienoate
   catalysed by: ACMSD (needs or is activated by Co2+, Fe2+) (inhibited by Fe3+, picolinate, Cr3+, kynurenate, Zn2+, Cd2+, quinolinate); aminocarboxymuconate-semialdehyde decarboxylase; NbaD
5. (2Z,4E)-2-amino-6-oxohexa-2,4-dienoate + NAD+ + H2O => (2Z,4E)-2-aminomuconate + NADH + H+
   catalysed by: AmnC (inhibited by p-chloromercuribenzoate, Ag+, Hg2+); AmnC; NbaE; 2-aminomuconate semialdehyde dehydrogenase; 2-aminomuconate-semialdehyde dehydrogenase (inhibited by p-chloromercuribenzoate, Ni2+, Cu2+, Co2+, Hg2+); CnbD
6. (2Z,4E)-2-aminomuconate + H2O => ammonium + (3E)-2-oxohex-3-enedioate
   catalysed by: 2-aminomuconate deaminase; NbaF; AmnD (inhibited by Hg2+, Cu2+, Pb2+)
7. H+ + (3E)-2-oxohex-3-enedioate => CO2 + (2Z)-2-hydroxypenta-2,4-dienoate
   catalysed by: PraD; AmnE (needs or is activated by Mn2+, Mg2+) (inhibited by Fe3+, Cu2+, Fe2+, Ag+); 2-oxo-3-hexenedioate decarboxylase (needs or is activated by Mg2+) (inhibited by ferricyanide, iodoacetate, tiron, Fe2+, p-chloromercuribenzoate, Co2+, N-ethylmaleimide, Mn2+); CnbF; NbaG; XylI
